Reaction: Fe(II)-heme o (MNXM1107744) [side 1] = Fe(II)-heme o (MNXM1107744) [side 2]
Mass and charge balanced. Transport between compartments.
Compounds:
- Fe(II)-heme o (MNXM1107744; chebi:60530), C49H56FeN4O5, charge -2, SMILES C=CC1=C(C)C2=[N+]3C1=CC1=C(C)C(CCC(=O)[O-])=C4C=C5C(CCC(=O)[O-])=C(C)C6=[N+]5[Fe-2]3(N3C(=C6)C(C)=C([C@@H](O)CC/C=C(\C)CC/C=C(\C)CCC=C(C)C)C3=C2)N14

The same reaction in each source database:
- BiGG: Heme O C49H56FeN4O5 [mitochondrion] = Heme O C49H56FeN4O5 [cytosol]

Names: Heme O transport from cytosol to the mitochondria

Source identifiers: BiGG HEMEOt_m
MetaNetX MNXR158127
